# Mebutizide (INN)
KEGG drug D07172

Properties:
- Formula: C13H20ClN3O4S2
- Exact mass: 381.0584
- Mol weight: 381.90

Efficacy:
- Diuretic

Interactions:
- Drug interaction

Class:
- Cardiovascular agent
- DG03231  Antihypertensive
- DG01749  Thiazide diuretic
- DG01690  Sulfonamide diuretic
- DG01749  Thiazide diuretic

Classification:
- Anatomical Therapeutic Chemical (ATC) classification > C CARDIOVASCULAR SYSTEM > C03 DIURETICS > C03A LOW-CEILING DIURETICS, THIAZIDES > C03AA Thiazides, plain > C03AA13 Mebutizide
- Drug groups > Cardiovascular agent > DG03231  Antihypertensive > DG01749  Thiazide diuretic
- Drug groups > Cardiovascular agent > DG01690  Sulfonamide diuretic > DG01749  Thiazide diuretic

Comment:
- Thiazodes
- ATC code: C03AA13

Cross-references:
- CAS: 3568-00-1
- PubChem: 51091511
- LigandBox: D07172
- NIKKAJI: J8.672J
